A KEGG ortholog group

[Reactions catalysed]
  2 Reduced ferredoxin + Succinyl-CoA + CO2 + 2 H+ <=> 2 Oxidized ferredoxin + 2-Oxoglutarate + CoA (R01197)

[Pathways]
  Citrate cycle (TCA cycle) (map00020)
  Carbon fixation pathways in prokaryotes (map00720)
  Metabolic pathways (map01100)
  Biosynthesis of secondary metabolites (map01110)
  Microbial metabolism in diverse environments (map01120)
  Carbon metabolism (map01200)
  2-Oxocarboxylic acid metabolism (map01210)

[Modules]
  Citrate cycle (TCA cycle, Krebs cycle) (M00009)
  Citrate cycle, second carbon oxidation, 2-oxoglutarate => oxaloacetate (M00011)
  Reductive citrate cycle (Arnon-Buchanan cycle) (M00173)
  Incomplete reductive citrate cycle, acetyl-CoA => oxoglutarate (M00620)

[Functional classification]
  Enzymes > 1. Oxidoreductases > 1.2  Acting on the aldehyde or oxo group of donors > 1.2.7  With an iron-sulfur protein as acceptor > 1.2.7.3  2-oxoglutarate synthase
  Enzymes of 2-oxocarboxylic acid metabolism [br01601.html] > 2-Oxoacid oxidizing enzymes

This ortholog is 2-oxoglutarate ferredoxin oxidoreductase subunit gamma.
KEGG ortholog K00177
Symbol: korC, oorC
EC: 1.2.7.3

[Cross-references]
  COG: COG1014
  GO: 0047553

[References]
  Tersteegen A et al. Structures and functions of four anabolic 2-oxoacid oxidoreductases in Methanobacterium thermoautotrophicum. Eur J Biochem 244:862-8 (1997) PMID:9108258
  Hughes NJ et al. Helicobacter pylori porCDAB and oorDABC genes encode distinct pyruvate:flavodoxin and 2-oxoglutarate:acceptor oxidoreductases which mediate electron transport to NADP. J Bacteriol 180:1119-28 (1998) PMID:9495749
